Reaction: O2 + Linoleate <-> (8E,10R,12Z)-10-Hydroperoxy-8,12-octadecadienoate (SABIO-RK)
MetaNetX Reaction: MNXR172803

Aspergillus fumigatus: linoleate 10R-lipoxygenase (EC 1.13.11.62), ppoC (Q4WY82). Source: Leucine/valine residues direct oxygenation of linoleic acid by (10R)- and (8R)-dioxygenases: expression and site-directed mutagenesis oF (10R)-dioxygenase with epoxyalcohol synthase activity (PMID 19289462).
  O2 + Linoleate => (8E,10R,12Z)-10-Hydroperoxy-8,12-octadecadienoate; rate law Michaelis-Menten; recombinant; Km(Linoleate) 5e-05 M, concentration(Linoleate) 0 to 0.0001 M